Actinin (Kegg_path:hsa04520_hsa:87 hsa:88 hsa:89 hsa:81)
Signalling relations curated in SPIKE. Organism: Homo sapiens.
automatically generated from Kegg database filepath:hsa04520

- Family with members: ACTN1, ACTN2, ACTN3, ACTN4
- Downstream: Actinin activates (+) CTNNAs. Extracted automatically from Kegg XML filespath:hsa04520